Enzyme: atrochrysone-2-carbonyl-[acyl-carrier protein] synthase
EC 2.3.1.336
Also called: CrPKS3; CoPKS4; TpcC; ACAS; ATEG_08451

Reactions in KEGG
Acyl-carrier protein + 8 Malonyl-CoA <=> (3R)-Atrochrysone-2-carbonyl-[acyl-carrier protein] + 8 CO2 + 2 H2O + 8 CoA (R13618)

Orthologs
atrochrysone-2-carbonyl-[acyl-carrier protein] synthase (TPCC, MDPG, K15415)
6-hydroxymusizin-2-carbonyl-ACP/atrochrysone-2-carbonyl-ACP synthase/thioesterase (CoPKS, CrPKS, K28740)
